UDP-2-acetamido-3-amino-2,3-dideoxy-alpha-D-glucuronate (cpd31054) in ModelSEED biochemistry

formula C17H24N4O17P2, charge -2, mass 620.0768; SMILES CC(=O)N[C@H]1[C@@H](OP(=O)([O-])OP(=O)([O-])OC[C@H]2O[C@@H](n3ccc(=O)[nH]c3=O)[C@H](O)[C@@H]2O)O[C@H](C(=O)[O-])[C@@H](O)[C@@H]1[NH3+]; InChIKey RRAQYLXLCYIZBB-HHKCBAECSA-L

Synonyms: (2S,3S,4R,5R,6R)-5-(acetylamino)-4-ammonio-6-({[({[(2R,3S,4R,5R)-5-(2,4-dioxo-3,4-dihydropyrimidin-1(2H)-yl)-3,4-dihydroxytetrahydrofuran-2-yl]methoxy}phosphinato)oxy]phosphinato}oxy)-3-hydroxytetrahydro-2H-pyran-2-carboxylate; UDP-2-acetamido-3-amino-2,3-dideoxy-alpha-D-glucuronic acid; UDP-2-acetamido-3-azaniumyl-2,3-dideoxy-alpha-D-glucuronate(2-); UDP-GlcNAc(3NH2)A; UDP-GlcNAc3NA; UDP-GlcNAc3NA(2-)

KEGG C20359; MetaCyc CPD-14562; ChEBI 62245

Formed in:
- L-Glutamate + UDP-2-acetamido-2-deoxy-alpha-D-ribo-hex-3-uluronate <=> 2-Oxoglutarate + UDP-2-acetamido-3-amino-2,3-dideoxy-alpha-D-glucuronate (rxn40033, EC 2.6.1.98)
Consumed in:
- Acetyl-CoA + UDP-2-acetamido-3-amino-2,3-dideoxy-alpha-D-glucuronate <=> CoA + H+ + UDP-2,3-diacetamido-2,3-dideoxy-alpha-D-glucuronate (rxn40004, EC 2.3.1.201)